Pathway figure: Pathological Cyclic Strain-Induced Apoptosis in Human Periodontal Ligament Cells through the RhoGDIA/Caspase-3/PARP Pathway
Paper: Pathological Cyclic Strain-Induced Apoptosis in Human Periodontal Ligament Cells through the RhoGDIα/Caspase-3/PARP Pathway. Li Wang, et al. PLoS One. 2013;8(10):e75973. PMC3794943, F5
Candidate Homo sapiens genes, from OCR of the figure and alias matching: SI, PARP1, TNKS, PARP8, PARP15, PARP4, PARP10, PARP9, PARP12, PARP2, PARP3, TNKS2, PARP11, TIPARP, PARP14, PARP6, PARP16

Caption: Inhibition of the proteins in the RhoGDIα/caspase-3/PARP pathway regulates the effect of cyclic strain on downstream, but not upstream, members of the pathway. The present study elucidates the hierarchical relationships among the signalling molecules shown in this diagram.
